GPR19
Class: G protein-coupled receptor
Family: Class A Orphans with emerging pharmacology
Genes: human GPR19; mouse Gpr19; rat Gpr19

Ligands:
adropin [ENHO] (agonist; pEC50 8.1; human; PMID 28476646)